EXOSC8 (Homo sapiens): relations recorded in Comparative Toxicogenomics Database
Pathway Commons computed the links between genes from records about chemicals. Many just mean that two genes share a chemical or a treatment in the cited papers.

EXOSC8 has its expression controlled by FGF2 [PMID 37664457].
EXOSC8 has its state changed by AQP7 [PMID 11972053, 32406909]; AQP9 [PMID 11972053, 19341753, 32406909]; AS3MT [PMID 28537708, 32406909]; CTSL [PMID 23968587, 32406909]; GSTO1 [PMID 16930657, 32406909]; PNP [PMID 12928150, 19248796, 32406909]; SLCO1B1 [PMID 16479312, 32406909].
EXOSC8 is affected by 2,3,7,8-tetrachlorodibenzodioxine [PMID 21215274, 21570461, 21632981, 22574217, 34747641]; 2-methylcholine [PMID 21179406]; Selenium [PMID 19244175]; acrylamide [PMID 32763439]; all-trans-retinoic acid [PMID 33167477]; antimycin A [PMID 33512557]; aristolochic acid A [PMID 33212167]; arsenite(3-) [PMID 32406909]; azoxystrobin [PMID 33512557]; benzo[a]pyrene diol epoxide I [PMID 20382639]; bisphenol A [PMID 29275510, 30816183, 32528016, 34947998]; butan-1-ol [PMID 29432896]; cadmium dichloride [PMID 24527689]; calcitriol [PMID 21592394]; cisplatin [PMID 21858171]; cobalt dichloride [PMID 19320972]; coumestrol [PMID 19167446]; cyclosporin A [PMID 20106945, 27989131]; deguelin [PMID 33512557]; dicrotophos [PMID 28302478]; doxorubicin [PMID 29803840]; fenpyroximate [PMID 33512557]; lucanthone [PMID 21148553]; menadione [PMID 20044591]; nickel sulfate [PMID 22714537].
EXOSC8 is affected by ozone [PMID 35430440]; perfluorononanoic acid [PMID 32588087]; perfluorooctane-1-sulfonic acid [PMID 36864359]; picoxystrobin [PMID 33512557]; piroxicam [PMID 21858171]; potassium chromate [PMID 22714537]; propanal [PMID 26079696]; pyrimidifen [PMID 33512557]; quercetin [PMID 21632981]; rotenone [PMID 28374803, 33512557]; sunitinib [PMID 31533062]; tebufenpyrad [PMID 33512557]; testosterone [PMID 21592394]; thifluzamide [PMID 33512557]; trichostatin A [PMID 28542535]; tunicamycin [PMID 22378314]; urethane [PMID 28818685]; valproic acid [PMID 29154799].
EXOSC8 is in a complex with G3BP1.